Organism: Homo sapiens

Regulation collected from pathway and interaction resources:
- HLA-DPA1 (HLA class II histocompatibility antigen, DP alpha 1 chain) acts on [this gene product] [ICELLNET; PMID 22437870, 26927206]
- HLA-DPB1 (HLA class II histocompatibility antigen, DP beta 1 chain) acts on [this gene product] [ICELLNET; PMID 22437870, 26927206]
- HLA-DQA1 (HLA class II histocompatibility antigen, DQ alpha 1 chain) acts on [this gene product] [ICELLNET; PMID 22437870, 26927206]
- HLA-DQA2 (HLA class II histocompatibility antigen, DQ alpha 2 chain) acts on [this gene product] [ICELLNET; PMID 22437870, 26927206]
- HLA-DQB1 (HLA class II histocompatibility antigen, DQ beta 1 chain) acts on [this gene product] [ICELLNET; PMID 22437870, 26927206]
- HLA-DQB2 (HLA class II histocompatibility antigen, DQ beta 2 chain) acts on [this gene product] [ICELLNET; PMID 22437870, 26927206]
- HLA-DRA (HLA class II histocompatibility antigen, DR alpha chain) acts on [this gene product] [ICELLNET; PMID 22437870, 26927206]
- HLA-DRB1 (HLA class II histocompatibility antigen, DRB1 beta chain) acts on [this gene product] [ICELLNET; PMID 22437870, 26927206]
- HLA-DRB3 (HLA class II histocompatibility antigen, DR beta 3 chain) acts on [this gene product] [ICELLNET; PMID 22437870, 26927206]
- HLA-DRB4 (HLA class II histocompatibility antigen, DR beta 4 chain) acts on [this gene product] [ICELLNET; PMID 22437870, 26927206]
- HLA-DRB5 (HLA class II histocompatibility antigen, DR beta 5 chain) acts on [this gene product] [ICELLNET; PMID 22437870, 26927206]
- CLEC4G (C-type lectin domain family 4 member G) acts on [this gene product] [ICELLNET, connectomeDB2020; PMID 24769443]
- FGL1 (Fibrinogen-like protein 1) acts on [this gene product] [CellPhoneDB, ICELLNET, connectomeDB2020; PMID 30580966]
- LGALS3 (Galectin-3) acts on [this gene product] [ICELLNET, connectomeDB2020; PMID 25691328]
- SNCA (Alpha-synuclein) acts on [this gene product] [connectomeDB2020; PMID 27708076]
- AR (Androgen receptor) regulates transcription of [this gene product] [HTRIdb; PMID 20610535]
- Binding partners, no direction known: CPAP [HPRD, InnateDB, SPIKE; PMID 11592063, 16713569]

Intercellular roles and location: cell surface, cell surface ligand, extracellular, intracellular, plasma membrane, plasma membrane transmembrane, receptor, secreted, transmembrane, transmembrane predicted

Target: LAG3
Identifier: P18627
Protein name: Lymphocyte activation gene 3 protein